Yilmaz2016 - Genome scale metabolic model - Caenorhabditis elegans (iCEL1273) (BioModels MODEL1604210000): Reactive oxygen species degradation
Organism: Caenorhabditis elegans
4 reactions and 10 genes.

1. catalase
   2 Hydrogen peroxide → 2 H2O + O2  (cytosol)
   Genes: ctl-1 or ctl-2 or ctl-3

2. superoxide:superoxide oxidoreductase
   2 H+ + 2 Superoxide anion → Hydrogen peroxide + O2  (cytosol)
   Genes: sod-1 or sod-4 or sod-5

3. superoxide:superoxide oxidoreductase
   2 H+ + 2 Superoxide anion → Hydrogen peroxide + O2  (mitochondria)
   Genes: sod-1 or sod-2 or sod-3

4. thioredoxin peroxidase
   Hydrogen peroxide + Reduced thioredoxin → 2 H2O + Oxidized thioredoxin  (mitochondria)
   Genes: prdx-2 or prdx-3

Genes: ctl-1, ctl-2, ctl-3, sod-1, sod-4, sod-5, sod-2, sod-3, prdx-2, prdx-3